A lipid-related gene of Rattus norvegicus (LIPID MAPS Proteome Database).

Summary: integral component of synaptic vesicle membranes; important for exocytosis and vesicle trafficking to the active zone of synapses; may be the calcium sensor for calcium-dependent exocytosis [RGD, Feb 2006]
KEGG pathways: Synaptic vesicle cycle
Reactome pathways: Acetylcholine Neurotransmitter Release Cycle; GABA synthesis, release, reuptake and degradation; Glutamate Neurotransmitter Release Cycle; Neuronal System; Neurotransmitter Release Cycle; Norepinephrine Neurotransmitter Release Cycle; Transmission across Chemical Synapses
GO function: calcium ion binding (IEA)
GO process: synaptic vesicle exocytosis (IEA)
GO component: neuron projection (IEA); presynaptic membrane (IEA); secretory granule (IEA); synaptic vesicle membrane (IEA)
Domains: Synaptotagmin 1

Together, these records describe Syt1, synaptotagmin I (Rattus norvegicus).